Data on one enzyme class from the literature (BRENDA) (part 4 of 8)
Reaction: preferential cleavage: -/-Leu > -/-Phe

Ki (continued):
- 0.37 mM for N-Benzyloxycarbonyl-L-phenylalanine (pH 7.0, 37°C, Zn2+-bound enzyme); Bacillus sp. (in: Bacteria) [Ceruso 2012]
- 0.37 mM for Z-L-phenylalanine (pH 7.0, 25°C, enzyme contains Zn2+); Bacillus thermoproteolyticus [Ceruso 2012]
- 0.57 mM for 2-(acetyloxy)-3-chlorobenzoic acid (in 100 mM Tris/HCl, pH 7.5, 2 mM CaCl2, 4% (v/v) DMSO, at 25°C); Bacillus thermoproteolyticus [Englert 2010]
- 0.93 mM for 3-hydroxy-2-methylquinazolin-4(3H)-one (in 100 mM Tris/HCl, pH 7.5, 2 mM CaCl2, 4% (v/v) DMSO, at 25°C); Bacillus thermoproteolyticus [Englert 2010]
- 1.45 mM for N-(2,5-dimethylphenyl)-2-hydroxy-3-nitrobenzamide (25°C, pH 7.5); Bacillus thermoproteolyticus [Khan 2009]
- 1.6 mM for 2-phenylpropionyl-L-phenylalanine (pH 8.6, temperature not specified in the publication); Bacillus sp. (in: Bacteria) [Ceruso 2012]
- 1.6 mM for beta-phenylpropionyl-L-phenylalanine (pH 6.8, 25°C, enzyme contains Zn2+); Bacillus thermoproteolyticus [Ceruso 2012]
- 1.7 mM for 3-methylaspirin (in 100 mM Tris/HCl, pH 7.5, 2 mM CaCl2, 4% (v/v) DMSO, at 25°C); Bacillus thermoproteolyticus [Englert 2010]
- 100 mM for ethanol (pH 7.5, 25°C); Bacillus thermoproteolyticus [Muta 2002]
- 10100 mM for 3-amino-2-(4-chlorophenyl)quinazolin-4(3H)-one (at pH 7.0 and 25°C); Bacillus thermoproteolyticus [Khan 2010]
- 106 mM for ethanimidic acid N-[4-oxo-2-phenyl-3(4H)-quinazolinyl]-ethyl ester (at pH 7.0 and 25°C); Bacillus thermoproteolyticus [Khan 2010]
- 110 mM for tert-amylalcohol (pH 7.5, 25°C); Bacillus thermoproteolyticus [Muta 2002]
- 161 mM for N-(2,4-dimethylphenyl)-2-hydroxy-3-nitro-benzamide (25°C, pH 7.5); Bacillus thermoproteolyticus [Khan 2009]
- 190 mM for tert-butyl alcohol (pH 7.5, 25°C); Bacillus thermoproteolyticus [Muta 2002]
- 2.06 mM for 2-hydroxy-N-(4-methyl-2-nitrophenyl)-3-nitrobenzamide (25°C, pH 7.5); Bacillus thermoproteolyticus [Khan 2009]
- 2.95 mM for N-(2-ethylphenyl)-2-hydroxy-3-nitrobenzamide (25°C, pH 7.5); Bacillus thermoproteolyticus [Khan 2009]
- 280 mM for 1-propanol (pH 7.5, 25°C); Homo sapiens [Muta 2004]
- 294 mM for N-(2,3-dimethylphenyl)-2-hydroxy-3-nitro-benzamide (25°C, pH 7.5); Bacillus thermoproteolyticus [Khan 2009]
- 3.12 mM for 3-amino-2-(4-nitrophenyl)quinazolin-4(3H)-one (at pH 7.0 and 25°C); Bacillus thermoproteolyticus [Khan 2010]
- 35 mM for 1-Pentanol (pH 7.5, 25°C); Bacillus thermoproteolyticus [Muta 2002]
- 370 mM for 2-butanol (pH 7.5, 25°C); Homo sapiens [Muta 2004]
- 38 mM for 1-propanol (pH 7.5, 25°C); Bacillus thermoproteolyticus [Muta 2002]
- 380 mM for 2-methyl-1-propanol (pH 7.5, 25°C); Homo sapiens [Muta 2004]
- 4 mM for 3-[[(1E)-(3-chlorophenyl)methylene]amino]-2-phenylquinazolin-4(3H)-one (at pH 7.0 and 25°C); Bacillus thermoproteolyticus [Khan 2010]
- 4.81 mM for 5-bromo-N-(4-bromophenyl)-2-hydroxy-3-nitro-benzamide (25°C, pH 7.5); Bacillus thermoproteolyticus [Khan 2009]
- 40 mM for 2-butanol (pH 7.5, 25°C); Bacillus thermoproteolyticus [Muta 2002]
- 41 mM for 2-methyl-1-propanol (pH 7.5, 25°C); Bacillus thermoproteolyticus [Muta 2002]
- 430 mM for methanol (pH 7.5, 25°C); Bacillus thermoproteolyticus [Muta 2002]
- 460 mM for 1-butanol (pH 7.5, 25°C); Homo sapiens [Muta 2004]
- 50 mM for 1-butanol (pH 7.5, 25°C); Bacillus thermoproteolyticus [Muta 2002]
- 65 mM for 1-propanol (pH 7.5, 25°C); Bacillus thermoproteolyticus [Muta 2002]
- 697 mM for N-(2-chloro-4-nitrophenyl)-2-hydroxy-3-nitro-benzamide (25°C, pH 7.5); Bacillus thermoproteolyticus [Khan 2009]
- 7.63 mM for dimethylformamide (pH 7.5, 25°C); Bacillus thermoproteolyticus [Pazhang 2006]
- 7.7 mM for DMSO (pH 7.5, 25°C); Bacillus thermoproteolyticus [Pazhang 2006]
- 8.14 mM for N-(5-chloro-2-methoxyphenyl)-2-hydroxy-3-nitro-benzamide (25°C, pH 7.5); Bacillus thermoproteolyticus [Khan 2009]

IC50:
- 0.0000115 mM for 3-phenyl-2-(trifluoromethyl) quinazolin-4(3H)-one (at pH 7.0 and 25°C); Bacillus thermoproteolyticus [Khan 2010]
- 0.0002477 mM for 3-(isopropylideneamino)-2,2-dimethyl-2,3-dihydroquinazolin-4(1H)-one (at pH 7.0 and 25°C); Bacillus thermoproteolyticus [Khan 2010]
- 0.00125 mM for 2-ethylquinazolin-4(3H)-one (at pH 7.0 and 25°C); Bacillus thermoproteolyticus [Khan 2010]
- 0.008 mM for 2-[benzyl[2-(hydroxyamino)-2-oxoethyl]amino]-N-[3-(4-phenylpiperazin-1-yl)propyl]acetamide (non-preferred name) (pH 7.5, 37°C); Bacillus thermoproteolyticus [Adekoya 2014]
- 0.012 mM for 2-[benzyl[2-(hydroxyamino)-2-oxoethyl]amino]-N-[2-(4-sulfamoylphenyl)ethyl]acetamide (non-preferred name) (pH 7.5, 37°C); Bacillus thermoproteolyticus [Adekoya 2014]
- 0.01832 mM for 3-([(1E)-[4-(dimethylamino) phenyl]methylene]amino)-2-methylquinazolin-4(3H)-one (at pH 7.0 and 25°C); Bacillus thermoproteolyticus [Khan 2010]
- 0.03786 mM for 3-amino-2-(trifluoromethyl) quinazolin-4(3H)-one (at pH 7.0 and 25°C); Bacillus thermoproteolyticus [Khan 2010]
- 0.04203 mM for 3-([(1E)-[4-(dimethylamino) phenyl]methylene]amino)-2-phenylquinazolin-4(3H)-one (at pH 7.0 and 25°C); Bacillus thermoproteolyticus [Khan 2010]
- 0.05489 mM for 3-amino-2-methylquinazolin-4(3H)-one (at pH 7.0 and 25°C); Bacillus thermoproteolyticus [Khan 2010]
- 0.067 mM for 2-[(biphenyl-4-ylsulfonyl)[2-(hydroxyamino)-2-oxoethyl]amino]-N-[2-(4-sulfamoylphenyl)ethyl]acetamide (non-preferred name) (pH 7.5, 37°C); Bacillus thermoproteolyticus [Adekoya 2014]
- 0.07685 mM for 2-(4-methylphenyl)-3-(1,3-thiazol-2-yl) quinazolin-4(3H)-one (at pH 7.0 and 25°C); Bacillus thermoproteolyticus [Khan 2010]
- 0.114 mM for [[2-(hydroxyamino)-2-oxoethyl][(4-phenoxyphenyl)sulfonyl]amino]acetic acid (pH 7.5, 37°C); Bacillus thermoproteolyticus [Adekoya 2014]
- 0.16 mM for 2-[[2-(hydroxyamino)-2-oxoethyl][(4-phenoxyphenyl)sulfonyl]amino]-N-[2-(4-sulfamoylphenyl)ethyl]acetamide (non-preferred name) (pH 7.5, 37°C); Bacillus thermoproteolyticus [Adekoya 2014]
- 0.164 mM for 2-[[2-(hydroxyamino)-2-oxoethyl][(4-methoxyphenyl)sulfonyl]amino]-N-[2-(4-sulfamoylphenyl)ethyl]acetamide (non-preferred name) (pH 7.5, 37°C); Bacillus thermoproteolyticus [Adekoya 2014]
- 0.27 mM for [[2-(hydroxyamino)-2-oxoethyl][(4-methoxyphenyl)sulfonyl]amino]acetic acid (pH 7.5, 37°C); Bacillus thermoproteolyticus [Adekoya 2014]
- 0.44 mM for [(biphenyl-4-ylsulfonyl)[2-(hydroxyamino)-2-oxoethyl]amino]acetic acid (pH 7.5, 37°C); Bacillus thermoproteolyticus [Adekoya 2014]
- 0.524 mM for [[2-(hydroxyamino)-2-oxoethyl](4-phenoxybenzyl)amino]acetic acid (pH 7.5, 37°C); Bacillus thermoproteolyticus [Adekoya 2014]
- 0.637 mM for [[(4-methoxyphenyl)sulfonyl](2-oxo-2-[[2-(4-sulfamoylphenyl)ethyl]amino]ethyl)amino]acetic acid (pH 7.5, 37°C); Bacillus thermoproteolyticus [Adekoya 2014]
- 0.755 mM for [[2-(hydroxyamino)-2-oxoethyl](4-nitrobenzyl)amino]acetic acid (pH 7.5, 37°C); Bacillus thermoproteolyticus [Adekoya 2014]
- 1 mM for [(biphenyl-4-ylmethyl)[2-(hydroxyamino)-2-oxoethyl]amino]acetic acid (pH 7.5, 37°C); Bacillus thermoproteolyticus [Adekoya 2014]
- 1 mM for [1-[2-(hydroxyamino)-2-oxoethyl]-2-[3-(4-phenylpiperazin-1-yl)propyl]hydrazinyl]acetic acid (pH 7.5, 37°C); Bacillus thermoproteolyticus [Adekoya 2014]
- 1 mM for N-[(2R)-1-(hydroxyamino)-3-methyl-1-oxobutan-2-yl]-N-[(4-phenoxyphenyl)sulfonyl]glycine (pH 7.5, 37°C); Bacillus thermoproteolyticus [Adekoya 2014]
- 12.74 mM for 3-amino-2-(4-chlorophenyl)quinazolin-4(3H)-one (at pH 7.0 and 25°C); Bacillus thermoproteolyticus [Khan 2010]
- 122.6 mM for ethanimidic acid N-[4-oxo-2-phenyl-3(4H)-quinazolinyl]-ethyl ester (at pH 7.0 and 25°C); Bacillus thermoproteolyticus [Khan 2010]
- 3.118 mM for 3-amino-2-(4-nitrophenyl)quinazolin-4(3H)-one (at pH 7.0 and 25°C); Bacillus thermoproteolyticus [Khan 2010]
- 4.002 mM for 3-[[(1E)-(3-chlorophenyl)methylene]amino]-2-phenylquinazolin-4(3H)-one (at pH 7.0 and 25°C); Bacillus thermoproteolyticus [Khan 2010]

KM:
- Michaelis-Menten kinetics; Bacillus thermoproteolyticus [Menach 2012]
- Michaelis-Menten kinetics, overview; Bacillus thermoproteolyticus [Menach 2010, Kim 2015]
- effect of various n-pentanal concentrations of Km; Bacillus thermoproteolyticus [Nurul Alam 1996]
- kinetics; Bacillus thermoproteolyticus [Hashida 2007a, Hashida 2007b]
- kinetics and thermodynamics of wild-type and mutant enzymes in absence or presence of salt, overview; Bacillus thermoproteolyticus [Yasukawa 2007a]
- overview: Km of synthetic oligopeptides; Bacillus thermoproteolyticus [Hersh 1986]
- steady-state kinetics, overview; Bacillus thermoproteolyticus [Birrane 2014]
- thermodynamics of wild-type and mutant enzymes; Bacillus thermoproteolyticus [Takita 2008]
- 0.00191 mM for N,N'-diBoc-dityrosyl-(Phe-isoniazid)2 (pH 7.5, 37°C); Bacillus thermoproteolyticus [Kim 2015]
- 0.002 mM for (7-methoxycoumarin-4yl) acetyl-L-Pro-L-Leu-Gly-L-Leu-[N3-(2,4-dinitrophenyl)-L-2,3-diamino-propionyl]-L-Ala-L-Arg-NH2 (pH and temperature not specified in the publication); Bacillus thermoproteolyticus [Marguerre 2009]
- 0.0024 mM for 5,6-carboxyfluorescein-PAGLAC(Cy5)-NH2 (pH 7.4, 30°C); Geobacillus stearothermophilus [Ripp 2018]
- 0.00395 mM for N,N'-diBoc-dityrosyl-(Ile-isoniazid)2 (pH 7.5, 37°C); Bacillus thermoproteolyticus [Kim 2015]
- 0.00449 mM for (europium(III) complex of a modified terpyridine)-K1K2K2GFSAK2K-black hole quencher 2 (pH and temperature not specified in the publication); Bacillus thermoproteolyticus [Marguerre 2009]
- 0.0116 mM for 5,6-carboxyfluorescein-PVAGLAGC(Cy5)-NH2 (pH 7.4, 30°C); Geobacillus stearothermophilus [Ripp 2018]
- 0.0176 mM for 5,6-carboxyfluorescein-PSVAGLAGGC(Cy5)-NH2 (pH 7.4, 30°C); Geobacillus stearothermophilus [Ripp 2018]
- 0.033 mM for Benzyloxycarbonyl-Asp-Phe methyl ester (pH 5.5); Bacillus thermoproteolyticus [Nakanishi 1986]
- 0.0533 mM for 5,6-carboxyfluorescein-PAGLAC(Alexa Fluor 647)-NH2 (pH 7.4, 30°C); Geobacillus stearothermophilus [Ripp 2018]
- 0.059 mM for Benzyloxycarbonyl-Asp-Phe methyl ester (pH 6.0); Bacillus thermoproteolyticus [Nakanishi 1986]
- 0.06 mM for N-carbobenzoxy-L-Asp-L-Phe methyl ester (pH 7.0, 25°C, recombinant mutant L144S); Bacillus thermoproteolyticus [Yasukawa 2007a]
- 0.076 mM for Benzyloxycarbonyl-Asp-Phe methyl ester (pH 5.0); Bacillus thermoproteolyticus [Nakanishi 1986]
- 0.0776 mM for 5,6-carboxyfluorescein-PSVAGLAGGC(Alexa Fluor 647)-NH2 (pH 7.4, 30°C); Geobacillus stearothermophilus [Ripp 2018]
- 0.08-0.09 mM for Dansyl-Gly-Phe-Ala (depending on assay method); Bacillus thermoproteolyticus [Yang 1994]
- 0.1 mM for N-carbobenzoxy-L-Asp-L-Phe methyl ester (pH 7.0, 25°C, recombinant mutant G8C/N60C/S65P/L144S); Bacillus thermoproteolyticus [Yasukawa 2007a]
- 0.16 mM for N-carbobenzoxy-L-Asp-L-Phe methyl ester (mutant enzyme L144S/D150E/S53D, in 40 mM HEPES-NaOH buffer at pH 7.5 containing 10 mM CaCl2, at 25°C); Bacillus thermoproteolyticus [Kusano 2010b]
- 0.17 mM for N-carbobenzoxy-L-Asp-L-Phe methyl ester (mutant enzyme L144S/D150E, in 40 mM HEPES-NaOH buffer at pH 7.5 containing 10 mM CaCl2, at 25°C); Bacillus thermoproteolyticus [Kusano 2010b]
- 0.18 mM for N-carbobenzoxy-L-Asp-L-Phe methyl ester (mutant enzyme D150E/I168A, in 40 mM HEPES-NaOH buffer at pH 7.5 containing 10 mM CaCl2, at 25°C); Bacillus thermoproteolyticus [Kusano 2010b]
- 0.18 mM for N-carbobenzoxy-L-Asp-L-Phe methyl ester (pH 7.0, 25°C, recombinant mutant G8C/N60C/S65P); Bacillus thermoproteolyticus [Yasukawa 2007a]
- 0.19 mM for N-carbobenzoxy-L-Asp-L-Phe methyl ester (mutant enzyme L144S, in 40 mM HEPES-NaOH buffer at pH 7.5 containing 10 mM CaCl2, at 25°C); Bacillus thermoproteolyticus [Kusano 2010b]
- 0.2 mM for [3H]Tyr-Gly-Gly-Phe-Leu (pH 8.0, 37°C); Bacillus thermoproteolyticus [Gaucher 1999]
- 0.2 mM for dansyl-Ala-Ala-Phe-Ala; Bacillus thermoproteolyticus [Yang 1994]
- 0.2 mM for leucine enkephalin (pH 6.8, 37°C, wild-type); Bacillus thermoproteolyticus [Marie-Claire 1997]
- 0.21 mM for leucine enkephalin (pH 7.4, 37°C, wild-type); Bacillus thermoproteolyticus [Marie-Claire 1998]
- 0.24 mM for leucine enkephalin (pH 6.8, 37°C, mutant D170A); Bacillus thermoproteolyticus [Marie-Claire 1997]
- 0.24 mM for leucine enkephalin (pH 6.8, 37°C, mutant R203M); Bacillus thermoproteolyticus [Marie-Claire 1997]
- 0.24 mM for N-carbobenzoxy-L-Asp-L-Phe methyl ester (pH 7.5, 25°C, recombinant mutant Q225V); Bacillus thermoproteolyticus [Tatsumi 2007]
- 0.28 mM for N-carbobenzoxy-L-Asp-L-Phe methyl ester (pH 7.5, 25°C, recombinant mutant Q128A); Bacillus thermoproteolyticus [Tatsumi 2007]
- 0.29 mM for N-carbobenzoxy-L-Asp-L-Phe methyl ester (pH 7.5, 25°C, recombinant mutant Q225A); Bacillus thermoproteolyticus [Tatsumi 2007]
- 0.3 mM for dansyl-Gly-Phe-Phe; Bacillus thermoproteolyticus [Yang 1994]
- 0.3 mM for GFA (pH 8.0, 37°C); Bacillus thermoproteolyticus [Ligne 1997]
- 0.3 mM for N-carbobenzoxy-L-Asp-L-Phe methyl ester (pH 7.5, 25°C, recombinant mutants Q128K and Q225R); Bacillus thermoproteolyticus [Tatsumi 2007]
- 0.33 mM for N-carbobenzoxy-L-Asp-L-Phe methyl ester (pH 7.0, 25°C, recombinant wild-type enzyme); Bacillus thermoproteolyticus [Yasukawa 2007a]
- 0.33 mM for N-carbobenzoxy-L-Asp-L-Phe methyl ester (pH 7.5, 25°C, recombinant mutant Q128E); Bacillus thermoproteolyticus [Tatsumi 2007]
- 0.34 mM for N-carbobenzoxy-L-Asp-L-Phe methyl ester (pH 7.5, 25°C, recombinant mutant Q225D); Bacillus thermoproteolyticus [Tatsumi 2007]
- 0.38 mM for N-carbobenzoxy-L-aspartyl-L-phenylalanine methyl ester (purified recombinant mutant N116Q, pH 7.5, 25°C); Bacillus thermoproteolyticus [Menach 2012]
- 0.39 mM for N-carbobenzoxy-L-Asp-L-Phe methyl ester (pH 7.5, 25°C, recombinant mutant Q225K); Bacillus thermoproteolyticus [Tatsumi 2007]
- 0.39 mM for N-carbobenzoxy-L-aspartyl-L-phenylalanine methyl ester (purified recombinant wild-type enzyme, pH 7.5, 25°C); Bacillus thermoproteolyticus [Menach 2012]
- 0.4 mM for GFL (pH 8.0, 37°C, product FL); Bacillus thermoproteolyticus [Ligne 1997]
- 0.4 mM for N-carbobenzoxy-L-Asp-L-Phe methyl ester (pH 7.5, 25°C, recombinant enzyme); Bacillus thermoproteolyticus [Inouye 2006]
- 0.4 mM for N-carbobenzoxy-L-Asp-L-Phe methyl ester (pH 7.5, 25°C, recombinant wild-type enzyme); Bacillus thermoproteolyticus [Inouye 2007b]
- 0.41 mM for N-carbobenzoxy-L-aspartyl-L-phenylalanine methyl ester (purified recombinant mutant N116A, pH 7.5, 25°C); Bacillus thermoproteolyticus [Menach 2012]
- 0.42 mM for N-benzyloxycarbonyl-L-Asp-L-Phe-methyl ester (recombinant wild-type enzyme, pH 7.5, 25°C); Bacillus thermoproteolyticus [Menach 2010]
- 0.44 mM for N-benzyloxycarbonyl-L-Asp-L-Phe-methyl ester (recombinant mutant G117E, pH 7.5, 25°C); Bacillus thermoproteolyticus [Menach 2010]
- 0.45 mM for N-carbobenzoxy-L-Asp-L-Phe methyl ester (pH 7.5, 25°C, recombinant wild-type enzyme); Bacillus thermoproteolyticus [Tatsumi 2007]
- 0.46 mM for N-carbobenzoxy-L-Asp-L-Phe methyl ester (mutant enzyme I168A, in 40 mM HEPES-NaOH buffer at pH 7.5 containing 10 mM CaCl2, at 25°C); Bacillus thermoproteolyticus [Kusano 2010b]
- 0.48 mM for leucine enkephalin (pH 7.4, 37°C, mutant Y157F); Bacillus thermoproteolyticus [Marie-Claire 1998]
- 0.48 mM for N-carbobenzoxy-L-aspartyl-L-phenylalanine methyl ester (purified recombinant mutant N116D, pH 7.5, 25°C); Bacillus thermoproteolyticus [Menach 2012]
- 0.49 mM for N-carbobenzoxy-L-aspartyl-L-phenylalanine methyl ester (purified recombinant mutant N116T, pH 7.5, 25°C); Bacillus thermoproteolyticus [Menach 2012]
- 0.5 mM for N-benzyloxycarbonyl-L-Asp-L-Phe-methyl ester (recombinant mutant G117R, pH 7.5, 25°C); Bacillus thermoproteolyticus [Menach 2010]
- 0.5 mM for N-carbobenzoxy-L-Asp-L-Phe methyl ester (mutant enzyme D150E, in 40 mM HEPES-NaOH buffer at pH 7.5 containing 10 mM CaCl2, at 25°C); Bacillus thermoproteolyticus [Kusano 2010b]
- 0.52 mM for N-carbobenzoxy-L-Asp-L-Phe methyl ester (pH 7.5, 25°C, native enzyme); Bacillus thermoproteolyticus [Inouye 2006]
- 0.52 mM for N-carbobenzoxy-L-Asp-L-Phe methyl ester (pH 7.5, 25°C, native wild-type enzyme); Bacillus thermoproteolyticus [Inouye 2007b]
- 0.54 mM for N-carbobenzoxy-L-Asp-L-Phe methyl ester (mutant enzyme G8C/N60C/S65P, in 40 mM HEPES-NaOH buffer at pH 7.5 containing 10 mM CaCl2, at 25°C); Bacillus thermoproteolyticus [Kusano 2010b]
- 0.55 mM for N-carbobenzoxy-L-Asp-L-Phe methyl ester (mutant enzyme S53D/L155A/G8C/N60C/S65P, in 40 mM HEPES-NaOH buffer at pH 7.5 containing 10 mM CaCl2, at 25°C); Bacillus thermoproteolyticus [Kusano 2010b]
- 0.55-1.52 mM for Benzyloxycarbonyl-Phe-Leu-Ala (depending on mode of preparation of the form of enzyme); Bacillus thermoproteolyticus [Morgan 1978]
- 0.57 mM for N-benzyloxycarbonyl-L-Asp-L-Phe-methyl ester (recombinant mutant G117K, pH 7.5, 25°C); Bacillus thermoproteolyticus [Menach 2010]
- 0.6 mM for GFA (pH 8.0, 37°C, 5 M glycerol); Bacillus thermoproteolyticus [Ligne 1997]
- 0.62 mM for Phe-Leu-Ala-NH(CH2)2NH-dansyl; Bacillus thermoproteolyticus [Yang 1994]
- 0.63 mM for N-carbobenzoxy-L-Asp-L-Phe methyl ester (pH 7.5, 25°C, recombinant mutant Q225E); Bacillus thermoproteolyticus [Tatsumi 2007]
- 0.63 mM for N-carbobenzoxy-L-Asp-L-Phe methyl ester (wild type enzyme, in 40 mM HEPES-NaOH buffer at pH 7.5 containing 10 mM CaCl2, at 25°C); Bacillus thermoproteolyticus [Kusano 2010b]
- 0.65-0.72 mM for Benzyloxycarbonyl-(4-nitro)Phe-Leu-Ala (depending on mode of preparation of the form of enzyme); Bacillus thermoproteolyticus [Morgan 1978]
- 0.69 mM for dansyl-Gly-Leu-Phe; Bacillus thermoproteolyticus [Yang 1994]
- 0.69 mM for N-carbobenzoxy-L-Asp-L-Phe methyl ester (mutant enzyme S53D/L155A, in 40 mM HEPES-NaOH buffer at pH 7.5 containing 10 mM CaCl2, at 25°C); Bacillus thermoproteolyticus [Kusano 2010b]
- 0.7 mM for GFL (pH 8.0, 37°C, 5 M glycerol, product GL); Bacillus thermoproteolyticus [Ligne 1997]
- 0.7 mM for GFSA (pH 8.0, 37°C, product FSA); Bacillus thermoproteolyticus [Ligne 1997]
- 0.7 mM for N-carbobenzoxy-L-Asp-L-Phe-methyl ester (mutant enzyme D150E, at pH 7.5, at 25°C); Bacillus thermoproteolyticus [Kusano 2010a]
- 0.77 mM for dansyl-Gly-Phe-Gly; Bacillus thermoproteolyticus [Yang 1994]
- 0.77 mM for N-[3-(2-furyl)acryloyl]-Gly-L-Leu amide (mutant enzyme S53D, in 40 mM HEPES-NaOH buffer at pH 7.5 containing 10 mM CaCl2, at 25°C); Bacillus thermoproteolyticus [Kusano 2010b]
- 0.8 mM for N-carbobenzoxy-L-Asp-L-Phe-methyl ester (mutant enzyme I168A, at pH 7.5, at 25°C); Bacillus thermoproteolyticus [Kusano 2010a]
- 0.83 mM for N-carbobenzoxy-L-Asp-L-Phe methyl ester (mutant enzyme L155A/G8C/N60C/S65P, in 40 mM HEPES-NaOH buffer at pH 7.5 containing 10 mM CaCl2, at 25°C); Bacillus thermoproteolyticus [Kusano 2010b]
- 0.91 mM for dansyl-Ala-Phe-Ala; Bacillus thermoproteolyticus [Yang 1994]
- 0.94 mM for N-carbobenzoxy-L-Asp-L-Phe methyl ester (mutant enzyme S53D/G8C/N60C/S65P, in the absence of 4 M NaCl, in 40 mM HEPES-NaOH buffer at pH 7.5 containing 10 mM CaCl2, at 25°C); Bacillus thermoproteolyticus [Kusano 2010b]
- 0.98-1.39 mM for Benzyloxycarbonyl-Gly-Phe-Leu-Ala (depending on mode of preparation of the form of enzyme); Bacillus thermoproteolyticus [Morgan 1978]
- 1 mM for N-carbobenzoxy-L-Asp-L-Phe-methyl ester (mutant enzyme F114A, at pH 7.5, at 25°C); Bacillus thermoproteolyticus [Kusano 2010a]
- 1 mM for N-carbobenzoxy-L-Asp-L-Phe-methyl ester (wild type enzyme, at pH 7.5, at 25°C); Bacillus thermoproteolyticus [Kusano 2010a]
- 1.2 mM for GFSA (pH 8.0, 37°C, 5 M glycerol, product GF); Bacillus thermoproteolyticus [Ligne 1997]
- 1.29 mM for N-carbobenzoxy-L-Asp-L-Phe methyl ester (mutant enzyme L155A, in the absence of 4 M NaCl, in 40 mM HEPES-NaOH buffer at pH 7.5 containing 10 mM CaCl2, at 25°C); Bacillus thermoproteolyticus [Kusano 2010b]
- 1.3 mM for GFS (pH 8.0, 37°C); Bacillus thermoproteolyticus [Ligne 1997]
- 1.3 mM for N-carbobenzoxy-L-Asp-L-Phe-methyl ester (mutant enzyme N227H, at pH 7.5, at 25°C); Bacillus thermoproteolyticus [Kusano 2010a]
- 1.8 mM for GFL (pH 8.0, 37°C, 5 M glycerol, product FL); Bacillus thermoproteolyticus [Ligne 1997]
- 1.985 mM for leucine enkephalin (pH 7.4, 37°C, mutant D226A); Bacillus thermoproteolyticus [Marie-Claire 1998]
- 10 mM for N-carbobenzoxy-Gly-L-Leu-NH2 (mutant L155G, 37°C, pH 7.0); Bacillus thermoproteolyticus [Matsumiya 2004]
- 105 mM for N-carbobenzoxy-L-aspartic acid (mutant enzyme I168A, at pH 7.5, at 25°C); Bacillus thermoproteolyticus [Kusano 2010a]
- 11.3 mM for L-phenylalanine methyl ester (mutant enzyme F114A, at pH 7.5, at 25°C); Bacillus thermoproteolyticus [Kusano 2010a]
- 12 mM for GFSA (pH 8.0, 37°C, 5 M glycerol, product GF); Bacillus thermoproteolyticus [Ligne 1997]
- 12 mM for N-benzyloxycarbonyl-Gly-L-Leu amide (recombinant mutant L155S/I156N, pH 7.0, 37°C); Bacillus sp. (in: Bacteria) [Matsumiya 2011]
- 12 mM for N-benzyloxycarbonyl-Gly-L-Leu amide (recombinant mutant L155S/I156V, pH 7.0, 37°C); Bacillus sp. (in: Bacteria) [Matsumiya 2011]
- 12.9 mM for L-phenylalanine methyl ester (mutant enzyme I168A, at pH 7.5, at 25°C); Bacillus thermoproteolyticus [Kusano 2010a]
- 13 mM for dansyl-Gly-Gly-Leu-Gly; Bacillus thermoproteolyticus [Yang 1994]
- 13 mM for N-benzyloxycarbonyl-Gly-L-Leu amide (recombinant mutant L155A/I156N, pH 7.0, 37°C); Bacillus sp. (in: Bacteria) [Matsumiya 2011]
- 13 mM for N-benzyloxycarbonyl-Gly-L-Leu amide (recombinant mutant L155A/I156V, pH 7.0, 37°C); Bacillus sp. (in: Bacteria) [Matsumiya 2011]
- 13 mM for N-benzyloxycarbonyl-Gly-L-Leu amide (recombinant mutant L155S, pH 7.0, 37°C); Bacillus sp. (in: Bacteria) [Matsumiya 2011]
- 13 mM for N-carbobenzoxy-Gly-L-Leu-NH2 (mutant L155S, 37°C, pH 7.0); Bacillus thermoproteolyticus [Matsumiya 2004]
- 14 mM for N-benzyloxycarbonyl-Gly-L-Leu amide (recombinant wild-type enzyme, pH 7.0, 37°C); Bacillus sp. (in: Bacteria) [Matsumiya 2011]
- 14 mM for N-carbobenzoxy-Gly-L-Leu-NH2 (wild-type, 37°C, pH 7.0); Bacillus thermoproteolyticus [Matsumiya 2004]
- 17 mM for N-carbobenzoxy-Gly-L-Leu-NH2 (mutant L155F, 37°C, pH 7.0); Bacillus thermoproteolyticus [Matsumiya 2004]
- 2 mM for dansyl-Ala-Leu-Ala; Bacillus thermoproteolyticus [Yang 1994]
- 2.1 mM for N-carbobenzoxy-L-Asp-L-Phe-methyl ester (mutant enzyme D150A, at pH 7.5, at 25°C); Bacillus thermoproteolyticus [Kusano 2010a]
- 2.1 mM for N-carbobenzoxy-L-Asp-L-Phe-methyl ester (mutant enzyme D150W, at pH 7.5, at 25°C); Bacillus thermoproteolyticus [Kusano 2010a]
- 2.5 mM for GFL (pH 8.0, 37°C, 5 M glycerol, product GF); Bacillus thermoproteolyticus [Ligne 1997]
- 2.8 mM for Benzyloxycarbonyl-Asp (pH 5.0 or pH 6.0); Bacillus thermoproteolyticus [Nakanishi 1986]
- 20 mM for N-(benzyloxycarbonyl)-L-Phe; Bacillus thermoproteolyticus [Nurul Alam 1996]
- 20 mM for N-benzyloxycarbonyl-Gly-L-Leu amide (recombinant mutant L155A, pH 7.0, 37°C); Bacillus sp. (in: Bacteria) [Matsumiya 2011]
- 20 mM for N-carbobenzoxy-Gly-L-Leu-NH2 (mutant L155A, 37°C, pH 7.0); Bacillus thermoproteolyticus [Matsumiya 2004]
- 250 mM for L-Phe methyl ester (pH 5.5 or 6.0); Bacillus thermoproteolyticus [Inagaki 1994]
- 3.5 mM for GFS (pH 8.0, 37°C, 5 M glycerol); Bacillus thermoproteolyticus [Ligne 1997]
- 300 mM for L-Phe methyl ester; Bacillus thermoproteolyticus [Inagaki 1994]
- 39.2 mM for N-(benzyloxycarbonyl)-L-Phe; Bacillus thermoproteolyticus [Inagaki 1994]
- 49 mM for N-carbobenzoxy-L-aspartic acid (mutant enzyme F114A, at pH 7.5, at 25°C); Bacillus thermoproteolyticus [Kusano 2010a]
- 5 mM for dansyl-Gly-Leu-Gly; Bacillus thermoproteolyticus [Yang 1994]
- 5.8 mM for L-phenylalanine methyl ester (mutant enzyme D150E, at pH 7.5, at 25°C); Bacillus thermoproteolyticus [Kusano 2010a]
- 54 mM for N-carbobenzoxy-L-aspartic acid (mutant enzyme D150W, at pH 7.5, at 25°C); Bacillus thermoproteolyticus [Kusano 2010a]
- 57 mM for N-carbobenzoxy-L-aspartic acid (mutant enzyme D150A, at pH 7.5, at 25°C); Bacillus thermoproteolyticus [Kusano 2010a]
- 6.8 mM for GFSA (pH 8.0, 37°C, 5 M glycerol, product FSA); Bacillus thermoproteolyticus [Ligne 1997]
- 60 mM for N-carbobenzoxy-L-aspartic acid (mutant enzyme D150E, at pH 7.5, at 25°C); Bacillus thermoproteolyticus [Kusano 2010a]
- 62 mM for N-carbobenzoxy-L-aspartic acid (wild type enzyme, at pH 7.5, at 25°C); Bacillus thermoproteolyticus [Kusano 2010a]
- 7 mM for L-phenylalanine methyl ester (mutant enzyme D150W, at pH 7.5, at 25°C); Bacillus thermoproteolyticus [Kusano 2010a]
- 7.3 mM for L-phenylalanine methyl ester (mutant enzyme D150A, at pH 7.5, at 25°C); Bacillus thermoproteolyticus [Kusano 2010a]
- 70 mM for N-carbobenzoxy-L-aspartic acid (mutant enzyme N227H, at pH 7.5, at 25°C); Bacillus thermoproteolyticus [Kusano 2010a]
- 8.7 mM for L-phenylalanine methyl ester (wild type enzyme, at pH 7.5, at 25°C); Bacillus thermoproteolyticus [Kusano 2010a]
- 8.8 mM for L-phenylalanine methyl ester (mutant enzyme N227H, at pH 7.5, at 25°C); Bacillus thermoproteolyticus [Kusano 2010a]

Enzyme: EC 3.4.24.27: thermolysin.

References:
[Nurul Alam 1996] Nurul Alam, M.; Tadasa, K.; Kayahara, H. Kinetic behavior of activation of thermolysin by normal alcohols (1996), Biotechnol. Lett., 18, 45-50.
[Inagaki 1994] Inagaki, T.; Tadasa, K.; Kayahara, H. Modification effects of organic solvents on microenvironment of the enzyme in thermolysin-catalyzed peptide synthesis of N-(benzyloxycarbonyl)-L-phenylalanyl-L-phenylalanine methyl ester (1994), Biosci. Biotechnol. Biochem., 58, 1439-1442.
[Yang 1994] Yang, J.J.; van Wart, H.E. Kinetics of hydrolysis of dansyl peptide substrates by thermolysin: analysis of fluorescence changes and determination of steady-state kinetic parameters (1994), Biochemistry, 33, 6508-6515.
[Nakanishi 1986] Nakanishi, K.; Kimura, Y.; Matsuno, R. Kinetics and equilibrium of enzymatic synthesis of peptides in aqueous/organic biphasic systems. Thermolysin-catalyzed synthesis of N-(benzyloxycarbonyl)-L-aspartyl-L-phenylalanine methyl ester [published erratum appears in Eur J Biochem 1987 Sep 15;167(3):601] (1986), Eur. J. Biochem., 161, 541-549.
[Morgan 1978] Morgan, G.; Fruton, J.S. Kinetics of the action of thermolysin on peptide substrates (1978), Biochemistry, 17, 3562-3568.
[Hersh 1986] Hersh, L.B.; Morihara, K. Comparison of the subsite specificity of the mammalian neutral endopeptidase 24.11 (enkephalinase) to the bacterial neutral endopeptidase thermolysin (1986), J. Biol. Chem., 261, 6433-6437.
[Marie-Claire 1997] Marie-Claire, C.; Ruffet, E.; Antonczak, S.; Beaumont, A.; O'Donohue, M.; Roques, B.P.; Fournie-Zaluski, M.C. Evidence by site-directed mutagenesis that arginine 203 of thermolysin and arginine 717 of neprilysin (neutral endopeptidase) play equivalent critical roles in substrate hydrolysis and inhibitor binding (1997), Biochemistry, 36, 13938-13945.
[Gaucher 1999] Gaucher, J.F.; Selkti, M.; Tiraboschi, G.; Prange, T.; Roques, B.P.; Tomas, A.; Fournie-Zaluski, M.C. Crystal structures of alpha-mercaptoacyldipeptides in the thermolysin active site: structural parameters for a Zn monodentation or bidentation in metalloendopeptidases (1999), Biochemistry, 38, 12569-12576.
[Ligne 1997] Ligne, T.; Pauthe, E.; Monti, J.P.; Gacel, G.; Larreta-Garde, V. Additional data about thermolysin specificity in buffer- and glycerol-containing media (1997), Biochim. Biophys. Acta, 1337, 143-148.
[Marie-Claire 1998] Marie-Claire, C.; Ruffet, E.; Tiraboschi, G.; Fournie-Zaluski, M.C. Differences in transition state stabilization between thermolysin (EC 3.4.24.27) and neprilysin (EC 3.4.24.11) (1998), FEBS Lett., 438, 215-219.
[Muta 2002] Muta, Y.; Inouye, K. Inhibitory effects of alcohols on thermolysin activity as examined using a fluorescent substrate (2002), J. Biochem., 132, 945-951.
[Muta 2004] Muta, Y.; Oneda, H.; Inouye, K. Inhibitory effects of alcohols on the activity of human matrix metalloproteinase 7 (matrilysin) (2004), Biosci. Biotechnol. Biochem., 68, 2649-2652.
[Matsumiya 2004] Matsumiya, Y.; Nishikawa, K.; Aoshima, H.; Inouye, K.; Kubo, M. Analysis of autodegradation sites of thermolysin and enhancement of its thermostability by modifying Leu155 at an autodegradation site (2004), J. Biochem., 135, 547-553.
[Inouye 2006] Inouye, K.; Minoda, M.; Takita, T.; Sakurama, H.; Hashida, Y.; Kusano, M.; Yasukawa, K. Extracellular production of recombinant thermolysin expressed in Escherichia coli, and its purification and enzymatic characterization (2006), Protein Expr. Purif., 46, 248-255.
[Yasukawa 2007a] Yasukawa, K.; Inouye, K. Improving the activity and stability of thermolysin by site-directed mutagenesis (2007), Biochim. Biophys. Acta, 1774, 1281-1288.
[Takita 2008] Takita, T.; Aono, T.; Sakurama, H.; Itoh, T.; Wada, T.; Minoda, M.; Yasukawa, K.; Inouye, K. Effects of introducing negative charges into the molecular surface of thermolysin by site-directed mutagenesis on its activity and stability (2008), Biochim. Biophys. Acta, 1784, 481-488.
[Inouye 2007b] Inouye, K.; Kusano, M.; Hashida, Y.; Minoda, M.; Yasukawa, K. Engineering, expression, purification, and production of recombinant thermolysin (2007), Biotechnol. Annu. Rev., 13, 43-64.
[Tatsumi 2007] Tatsumi, C.; Hashida, Y.; Yasukawa, K.; Inouye, K. Effects of site-directed mutagenesis of the surface residues Gln128 and Gln225 of thermolysin on its catalytic activity (2007), J. Biochem., 141, 835-842.
[Hashida 2007a] Hashida, Y.; Inouye, K. Kinetic analysis of the activation-and-inhibition dual effects of cobalt ion on thermolysin activity (2007), J. Biochem., 141, 843-853.
[Hashida 2007b] Hashida, Y.; Inouye, K. Molecular mechanism of the inhibitory effect of cobalt ion on thermolysin activity and the suppressive effect of calcium ion on the cobalt ion-dependent inactivation of thermolysin (2007), J. Biochem., 141, 879-888.
[Pazhang 2006] Pazhang, M.; Khajeh, K.; Ranjbar, B.; Hosseinkhani, S. Effects of water-miscible solvents and polyhydroxy compounds on the structure and enzymatic activity of thermolysin (2006), J. Biotechnol., 127, 45-53.
[Khan 2009] Khan, M.T.; Fuskevag, O.M.; Sylte, I. Discovery of potent thermolysin inhibitors using structure based virtual screening and binding assays (2009), J. Med. Chem., 52, 48-61.
[Marguerre 2009] Marguerre, A.K.; Kraemer, R. Lanthanide-based fluorogenic peptide substrate for the highly sensitive detection of thermolysin (2009), Bioorg. Med. Chem. Lett., 19, 5757-5759.
[Khan 2010] Khan, M.T.; Khan, R.; Wuxiuer, Y.; Arfan, M.; Ahmed, M.; Sylte, I. Identification of novel quinazolin-4(3H)-ones as inhibitors of thermolysin, the prototype of the M4 family of proteinases (2010), Bioorg. Med. Chem., 18, 4317-4327.
[Englert 2010] Englert, L.; Silber, K.; Steuber, H.; Brass, S.; Over, B.; Gerber, H.D.; Heine, A.; Diederich, W.E.; Klebe, G. Fragment-based lead discovery: screening and optimizing fragments for thermolysin inhibition (2010), ChemMedChem, 5, 930-940.
[Kusano 2010a] Kusano, M.; Yasukawa, K.; Inouye, K. Synthesis of N-carbobenzoxy-L-aspartyl-L-phenylalanine methyl ester catalyzed by thermolysin variants with improved activity (2010), Enzyme Microb. Technol., 46, 320-325.
[Kusano 2010b] Kusano, M.; Yasukawa, K.; Inouye, K. Effects of the mutational combinations on the activity and stability of thermolysin (2010), J. Biotechnol., 147, 7-16.
[Matsumiya 2011] Matsumiya, Y.; Murata, N.; Inouye, K.; Kubo, M. Further stabilization of Leu155 mutant thermolysins by mutation of an autodegradation site (2011), Appl. Biochem. Biotechnol., 166, 735-743.
[Ceruso 2012] Ceruso, M.; Howe, N.; Malthouse, J.P. Mechanism of the binding of Z-L-tryptophan and Z-L-phenylalanine to thermolysin and stromelysin-1 in aqueous solutions (2012), Biochim. Biophys. Acta, 1824, 303-310.
[Menach 2010] Menach, E.; Yasukawa, K.; Inouye, K. Effects of site-directed mutagenesis of the loop residue of the N-terminal domain Gly117 of thermolysin on its catalytic activity (2010), Biosci. Biotechnol. Biochem., 74, 2457-2462.
[Birrane 2014] Birrane, G.; Bhyravbhatla, B.; Navia, M. Synthesis of aspartame by thermolysin: an x-ray structural study (2014), ACS Med. Chem. Lett., 5, 706-710.
[Adekoya 2014] Adekoya, O.; Sjoeli, S.; Wuxiuer, Y.; Bilto, I.; Marques, S.; Santos, M.; Nuti, E.; Cercignani, G.; Rossello, A.; Winberg, J.; Sylte, I. Inhibition of pseudolysin and thermolysin by hydroxamate-based MMP inhibitors (2014), Eur. J. Med. Chem., 89, 340-348.
[Menach 2012] Menach, E.; Yasukawa, K.; Inouye, K. Effects of site-directed mutagenesis of Asn116 in the beta-hairpin of the N-terminal domain of thermolysin on its activity and stability (2012), J. Biochem., 152, 231-239.
[Kim 2015] Kim, C.; Lee, D.; Lee, C.; Ahn, I. Dityrosine-based substrates for the selective and sensitive assay of thermolysin (2015), J. Ind. Eng. Chem., 21, 248-253.
[Ripp 2018] Ripp, S.; Turunen, P.; Minot, E.D.; Rowan, A.E.; Blank, K.G. Deciphering design principles of Foerster resonance energy transfer-based protease substrates thermolysin-like protease from Geobacillus stearothermophilus as a test case (2018), ACS Omega, 3, 4148-4156 .